L-histidine biosynthesis in Burkholderia ambifaria (strain MC40-6)

Class: Amino-acid biosynthesis

Sub-pathway: L-histidine from 5-phospho-alpha-D-ribose 1-diphosphate
Step 1 of 9: ATP phosphoribosyltransferase, gene hisG (BamMC406_0351), UniProt B1YRV4, EC 2.4.2.17
  1-(5-phospho-beta-D-ribosyl)-ATP + diphosphate = 5-phospho-alpha-D-ribose 1-diphosphate + ATP [RHEA:18473]
  Location: Cytoplasm
  Evidence for the pathway: by sequence model
Step 1 of 9: ATP phosphoribosyltransferase regulatory subunit, gene hisZ (BamMC406_1713), UniProt B1YR34
  Location: Cytoplasm
  Function: Required for the first step of histidine biosynthesis. May allow the feedback regulation of ATP phosphoribosyltransferase activity by histidine.
  Evidence for the pathway: by sequence model
Step 2 of 9: Phosphoribosyl-ATP pyrophosphatase, gene hisE (BamMC406_0360), UniProt B1YRW3, EC 3.6.1.31
  1-(5-phospho-beta-D-ribosyl)-ATP + H2O = 1-(5-phospho-beta-D-ribosyl)-5'-AMP + diphosphate + H(+) [RHEA:22828]
  Location: Cytoplasm
  Evidence for the pathway: by sequence model
Step 3 of 9: Phosphoribosyl-AMP cyclohydrolase, gene hisI (BamMC406_0359), UniProt B1YRW2, EC 3.5.4.19
  1-(5-phospho-beta-D-ribosyl)-5'-AMP + H2O = 1-(5-phospho-beta-D-ribosyl)-5-[(5-phospho-beta-D-ribosylamino)methylideneamino]imidazole-4-carboxamide [RHEA:20049]
  Cofactors: Mg(2+), Zn(2+)
  Location: Cytoplasm
  Function: Catalyzes the hydrolysis of the adenine ring of phosphoribosyl-AMP.
  Evidence for the pathway: by sequence model
Step 4 of 9: 1-(5-phosphoribosyl)-5-[(5-phosphoribosylamino)methylideneamino] imidazole-4-carboxamide isomerase, gene hisA (BamMC406_0357), UniProt B1YRW0, EC 5.3.1.16
  1-(5-phospho-beta-D-ribosyl)-5-[(5-phospho-beta-D-ribosylamino)methylideneamino]imidazole-4-carboxamide = 5-[(5-phospho-1-deoxy-D-ribulos-1-ylimino)methylamino]-1-(5-phospho-beta-D-ribosyl)imidazole-4-carboxamide [RHEA:15469]
  Location: Cytoplasm
  Evidence for the pathway: by sequence model
Step 5 of 9: Imidazole glycerol phosphate synthase subunit HisF, gene hisF (BamMC406_0358), UniProt B1YRW1, EC 4.3.2.10
  5-[(5-phospho-1-deoxy-D-ribulos-1-ylimino)methylamino]-1-(5-phospho-beta-D-ribosyl)imidazole-4-carboxamide + L-glutamine = D-erythro-1-(imidazol-4-yl)glycerol 3-phosphate + 5-amino-1-(5-phospho-beta-D-ribosyl)imidazole-4-carboxamide + L-glutamate + H(+) [RHEA:24793]
  Location: Cytoplasm
  Evidence for the pathway: by sequence model
Step 6 of 9: Imidazoleglycerol-phosphate dehydratase, gene hisB (BamMC406_0354), UniProt B1YRV7, EC 4.2.1.19
  D-erythro-1-(imidazol-4-yl)glycerol 3-phosphate = 3-(imidazol-4-yl)-2-oxopropyl phosphate + H2O [RHEA:11040]
  Location: Cytoplasm
  Evidence for the pathway: by sequence model
